# N-Acetyl-N6,O-didemethylpuromycin-5'-phosphate
KEGG compound C07029

## Properties
* Formula: C22H28N7O9P
* Exact mass: 565.1686
* Mol weight: 565.47

## Reactions
* N-Acetyl-N6,N6,O-tridemethylpuromycin-5'-phosphate + S-Adenosyl-L-methionine <=> N-Acetyl-N6,O-didemethylpuromycin-5'-phosphate + S-Adenosyl-L-homocysteine (R05673, EC 2.-.-.-)
* N-Acetyl-N6,O-didemethylpuromycin-5'-phosphate + S-Adenosyl-L-methionine <=> N-Acetyl-O-demethylpuromycin-5'-phosphate + S-Adenosyl-L-homocysteine (R05674, EC 2.-.-.-)

## Pathways
* Biosynthesis of various antibiotics (map00998)
* Metabolic pathways (map01100)
* Biosynthesis of secondary metabolites (map01110)

## Modules
* Puromycin biosynthesis, ATP => puromycin (M00889)

## Cross-references
* PubChem: 9241
* ChEBI: 28060
* J-GLOBAL: J2.764.877K
